RASSF1A independence and early galectin‐1 upregulation in PIK3CA‐induced hepatocarcinogenesis: new therapeutic venues
RASSF1A independence and early galectin‐1 upregulation in PIK3CA‐induced hepatocarcinogenesis: new therapeutic venues. Alexander Scheiter, et al. Mol Oncol. 2022 Mar;16(5):1091-1118. PMC8895452, F8

Graphical depiction of proposed PIK3CA‐induced hepatocarcinogenesis. H1047R and E545K mutations result in a receptor‐independent constitutive activation of PIK3CA. In complex with the regulatory subunit p85, the conversion of phosphatidylinositol (4,5)‐bisphosphate (PIP2) into PIP3 is catalyzed. PIP3 activates the downstream effectors AKT, ERK1/2, phosphorylated SGK3, and STAT3, either directly or via the mediation of phosphoinositide‐dependent protein kinase 1. AKT has a pivotal role in the pathway by inducing antiapoptosis and cell proliferation. Cellular metabolism is veered toward lipid biosynthesis by increased expression of the master lipid regulators SCD1 and FASN. Gal‐1 upregulation acts in unison by eliciting the upregulation of SCD1 and could account for an accessible therapeutic target. Furthermore, the elevation of ZIP4 encompasses YAP activation, thereby potentially providing a bridge to the Hippo signaling pathway. Finally, in correlation with the macroscopic steatohepatitic phenotype, pro‐inflammatory proteins such as COX2 and Gal‐3 are stimulated. Cooperatively, these alterations induce the formation of HCC.

Automatic matches of the figure's words to Homo sapiens gene names (unchecked): FASN, SGK3, NDUFA13, STAT3, MT-CO2
Automatic matches of the figure's words to Mus musculus gene names (unchecked): Scd1, Fasn, Sgk3, Stat3, mt-Co2
